Nerelimomab alleviates capsaicin-induced acute lung injury by inhibiting the TNF signaling pathway and apoptosis in vivo and in vitro; (some of the material is from Figdraw https://www
Nerelimomab Alleviates Capsaicin-Induced Acute Lung Injury by Inhibiting TNF Signaling and Apoptosis. Lijuan Huang, et al. Pharmaceuticals (Basel). 2024 Dec;17(12). PMC11676931, F5

Nerelimomab alleviates capsaicin-induced acute lung injury by inhibiting the TNF signaling pathway and apoptosis in vivo and in vitro; (some of the material is from Figdraw https://www.figdraw.com/#/, accessed on 15 March 2023, and the authorization code is Pr=wqb2bb2)

Possible Homo sapiens genes, matched automatically to the figure's text: TNF, AN, BAX
